Organism: Homo sapiens

Regulation collected from pathway and interaction resources:
- RPS6KA5 (Ribosomal protein S6 kinase alpha-5) activates (majority of sources) or inhibits [this gene product] [HPRD, HPRD-phos, PhosphoPoint, PhosphoSite, SIGNOR, SPIKE, Wang, dbPTM, iPTMnet, phosphoELM; PMID 11438671, 12773393, 17924679, 20166139, 10469656, 12213813, 10739259]
- PRKACA (cAMP-dependent protein kinase catalytic subunit alpha) inhibits [this gene product] [HPRD, HPRD-phos, PhosphoPoint, PhosphoSite, SIGNOR, iPTMnet, phosphoELM; PMID 10739259, 11438671, 12773393, 17924679, 20068231, 20166139]
- PRKCA (Protein kinase C alpha type) inhibits [this gene product] [HINT, HPRD, HPRD-phos, PhosphoPoint, PhosphoSite, SIGNOR, iPTMnet, phosphoELM; PMID 10739259, 11438671, 12773393, 17924679, 20068231, 20166139]
- RPS6KA3 (Ribosomal protein S6 kinase alpha-3) inhibits [this gene product] [HINT, HPRD, HPRD-phos, PhosphoPoint, PhosphoSite, SIGNOR, iPTMnet, phosphoELM; PMID 10739259, 11438671, 12773393, 17924679, 20068231, 20166139]
- RPS6KA4 (Ribosomal protein S6 kinase alpha-4) activates [this gene product] [HPRD, HPRD-phos, PhosphoPoint, PhosphoSite, SIGNOR, SPIKE, iPTMnet, phosphoELM; PMID 11438671, 12773393, 17924679, 20166139]
- CSNK2A1 (Casein kinase II subunit alpha) inhibits [this gene product] [HPRD, PhosphoSite, SIGNOR, iPTMnet, phosphoELM; PMID 10739259, 15147216, 16729963]
- EP300 (Histone acetyltransferase p300) inhibits [this gene product] [HPRD, HPRD-phos, SPIKE; PMID 10753971, 19608861]
- CSNK2A1+CSNK2B complex activates [this gene product] [SPIKE; PMID 16729963]
- ERCC8 (DNA excision repair protein ERCC-8) activates [this gene product] [SPIKE; PMID 16916636]
- Signalling regulators without a cited paper, each activates [this gene product]: MAPKAPK2 [Cui2007, Wang]; PAK4, STK17A [Wang]
- Signalling regulators without a cited paper, each acts on [this gene product]: PRKCB, PRKCD, PRKCE, PRKCG, PRKX, PRKY [HPRD, PhosphoSite, phosphoELM]
- ESR1 (Estrogen receptor) induces transcription of [this gene product] [ExTRI, HTRIdb; PMID 17938209, 8700510, 18414489]
- E2F1 (Transcription factor E2F1) induces transcription of [this gene product] [ExTRI, NTNU.Curated; PMID 24453336]
- Acetylation at Lys3 by EP300 [HPRD; PMID 10753971]
- Phosphorylation at Ser7 by RPS6KA5 [HPRD, KEA, PhosphoSite, SIGNOR, phosphoELM; PMID 11438671, 12773393, 17924679, 20166139, 10469656, 12213813]; RPS6KA3 [HPRD, KEA, PhosphoSite, SIGNOR, phosphoELM; PMID 11438671, 12773393, 17924679, 20166139]; PRKCA [HPRD, KEA, PhosphoSite, phosphoELM; PMID 11438671, 12773393, 17924679, 20166139]; PRKACA [HPRD, KEA, PhosphoSite, SIGNOR, phosphoELM; PMID 11438671, 12773393, 17924679, 20166139]; RPS6KA4 [HPRD, KEA, PhosphoSite, SIGNOR, phosphoELM; PMID 11438671, 12773393, 17924679, 20166139]; CSNK2A1 [HPRD, PhosphoSite, SIGNOR, phosphoELM; PMID 10739259]
- Phosphorylation at Ser8 by CSNK2A1 [HPRD, PhosphoSite, SIGNOR, phosphoELM; PMID 10739259]
- Acetylation at Lys14 by EP300 [HPRD; PMID 10753971, 19608861]
- Acetylation at Lys18 by EP300 [HPRD; PMID 10753971]
- Phosphorylation at Ser21 by RPS6KA3 [HPRD, KEA, PhosphoSite, SIGNOR, phosphoELM; PMID 10739259, 11438671, 20068231]; PRKCA [HPRD, KEA, PhosphoSite, SIGNOR, phosphoELM; PMID 10739259, 11438671, 20068231]; PRKACA [HPRD, KEA, PhosphoSite, phosphoELM; PMID 10739259, 11438671, 20068231]; RPS6KA5 [dbPTM; PMID 10739259]; PRKX [HPRD, PhosphoSite, phosphoELM]; PRKY [HPRD, PhosphoSite, phosphoELM]; PRKCB [HPRD, PhosphoSite, phosphoELM]; PRKCG [HPRD, PhosphoSite, phosphoELM]; PRKCD [HPRD, PhosphoSite, phosphoELM]; PRKCE [HPRD, PhosphoSite, phosphoELM]
- Phosphorylation at Ser25 by PRKCA [HPRD, KEA, PhosphoSite, SIGNOR, phosphoELM; PMID 11438671, 20068231, 10739259]; RPS6KA3 [HPRD, KEA, PhosphoSite, SIGNOR, phosphoELM; PMID 11438671, 20068231]; PRKACA [HPRD, KEA, PhosphoSite, phosphoELM; PMID 11438671, 20068231]; RPS6KA5 [dbPTM; PMID 10739259]; PRKX [HPRD, PhosphoSite, phosphoELM]; PRKY [HPRD, PhosphoSite, phosphoELM]; PRKCB [HPRD, PhosphoSite, phosphoELM]; PRKCG [HPRD, PhosphoSite, phosphoELM]; PRKCD [HPRD, PhosphoSite, phosphoELM]; PRKCE [HPRD, PhosphoSite, phosphoELM]
- Acetylation at Lys27 by EP300 [HPRD; PMID 10753971]
- Acetylation at Lys31 by EP300 [HPRD; PMID 10753971]
- Acetylation at Lys38 by EP300 [HPRD; PMID 10753971]
- Acetylation at Lys48 by EP300 [HPRD; PMID 10753971]
- Acetylation at Lys53 by EP300 [HPRD; PMID 10753971]
- Acetylation at Lys55 by EP300 [HPRD; PMID 10753971]
- Acetylation at Lys61 by EP300 [HPRD; PMID 10753971]
- Acetylation at Lys82 by EP300 [HPRD; PMID 10753971, 19608861]
- Phosphorylation at Ser86 by CSNK2A1 [HPRD, PhosphoSite, phosphoELM]
- Phosphorylation at Ser89 by CSNK2A1 [HPRD, PhosphoSite, SIGNOR; PMID 10739259]
- Phosphorylation at Ser99 by CSNK2A1 [HPRD, PhosphoSite, SIGNOR, phosphoELM; PMID 10739259]
- Binding partners, no direction known: HMGN2 [HPRD, SPIKE; PMID 7563062, 16189514]; PRKACG [BioGRID, HINT; PMID 11438671, 32707033]

Intercellular roles and location: intracellular
NetPath pathways: Thyroid-stimulating hormone (TSH)

Target: HMGN1
Identifier: P05114
Protein name: Non-histone chromosomal protein HMG-14